Proposed biosynthetic pathway of sex pheromone production in female moths (adapted from [,,]
Transcriptome analysis of the sex pheromone gland of the noctuid moth Heliothis virescens. Heiko Vogel, et al. BMC Genomics. 2010;11:29-29. PMC2820457, F5
